UTS2
Organism: Homo sapiens
Protein name: Urotensin-2

Receptors in cell-cell communication lists:
1. UTS2R (Urotensin-2 receptor): listed by Baccin 2019 (via LIANA), CellChatDB (via LIANA), CellChatDB v2, CellPhoneDB (via LIANA), CellPhoneDB v5, CellTalkDB, Cellinker (via LIANA), ConnectomeDB2025, Guide to Pharmacology (via LIANA), HPMR (via LIANA), LIANA consensus, LRdb, NicheNet v1, NicheNet v2, OmniPath ligrecextra, Pavlicev 2017, Qiao 2014, Ramilowski 2015, connectomeDB2020, iTALK; UTS2 signalling; secreted signaling; KEGG: hsa04080; Signaling by Urocortin/Urotensin; ligand-receptor; secreted ligand; literature supported; stimulation; PMID 10499587, 17931747, 15109617, 11976263, 12238917, 15852036, 10581185, 14550283, 10559967, 10548501
2. ADRA1A (Alpha-1A adrenergic receptor): listed by NicheNet v1; predicted
3. ADRA1B (Alpha-1B adrenergic receptor): listed by NicheNet v1; predicted
4. ADRA1D (Alpha-1D adrenergic receptor): listed by NicheNet v1; predicted
5. AGTR1 (Type-1 angiotensin II receptor): listed by NicheNet v1; predicted
6. AVPR1A (Vasopressin V1a receptor): listed by NicheNet v1; predicted
7. AVPR1B (Vasopressin V1b receptor): listed by NicheNet v1; predicted
8. BDKRB1 (B1 bradykinin receptor): listed by NicheNet v1; predicted
9. BDKRB2 (B2 bradykinin receptor): listed by NicheNet v1; predicted
10. CASR (Extracellular calcium-sensing receptor): listed by NicheNet v1; predicted
11. CCKAR (Cholecystokinin receptor type A): listed by NicheNet v1; predicted
12. CCKBR (Gastrin/cholecystokinin type B receptor): listed by NicheNet v1; predicted
13. CHRM1 (Muscarinic acetylcholine receptor M1): listed by NicheNet v1; predicted
14. CHRM3 (Muscarinic acetylcholine receptor M3): listed by NicheNet v1; predicted
15. CHRM5 (Muscarinic acetylcholine receptor M5): listed by NicheNet v1; predicted
16. CYSLTR1 (Cysteinyl leukotriene receptor 1): listed by NicheNet v1; predicted
17. CYSLTR2 (Cysteinyl leukotriene receptor 2): listed by NicheNet v1; predicted
18. EDNRA (Endothelin-1 receptor): listed by NicheNet v1; predicted
19. EDNRB (Endothelin receptor type B): listed by NicheNet v1; predicted
20. F2R (Proteinase-activated receptor 1): listed by NicheNet v1; predicted
21. F2RL1 (Proteinase-activated receptor 2): listed by NicheNet v1; predicted
22. F2RL2 (Proteinase-activated receptor 3): listed by NicheNet v1; predicted
23. F2RL3 (Proteinase-activated receptor 4): listed by NicheNet v1; predicted
24. FAS (Tumor necrosis factor receptor superfamily member 6): listed by NicheNet v1; predicted
25. FFAR1 (Free fatty acid receptor 1): listed by NicheNet v1; predicted
26. FFAR2 (Free fatty acid receptor 2): listed by NicheNet v1; predicted
27. FFAR3 (Free fatty acid receptor 3): listed by NicheNet v1; predicted
28. FPR2 (N-formyl peptide receptor 2): listed by NicheNet v1; predicted
29. GCGR (Glucagon receptor): listed by NicheNet v1; predicted
30. GHSR (Growth hormone secretagogue receptor type 1): listed by NicheNet v1; predicted
31. GNRHR (Gonadotropin-releasing hormone receptor): listed by NicheNet v1; predicted
32. GPR132 (Probable G protein-coupled receptor 132): listed by NicheNet v1; predicted
33. GPR17 (Uracil nucleotide/cysteinyl leukotriene receptor): listed by NicheNet v1; predicted
34. GPR4 (G protein-coupled receptor 4): listed by NicheNet v1; predicted
35. GPR65 (G protein-coupled receptor 65): listed by NicheNet v1; predicted
36. GPR68 (G protein-coupled receptor 68): listed by NicheNet v1; predicted
37. GPRC6A (G protein-coupled receptor family C group 6 member A): listed by NicheNet v1; predicted
38. GRM1 (Metabotropic glutamate receptor 1): listed by NicheNet v1; predicted
39. GRM5 (Metabotropic glutamate receptor 5): listed by NicheNet v1; predicted
40. GRPR (Gastrin-releasing peptide receptor): listed by NicheNet v1; predicted
41. HCRTR1 (Orexin/Hypocretin receptor type 1): listed by NicheNet v1; predicted
42. HCRTR2 (Orexin receptor type 2): listed by NicheNet v1; predicted
43. HRH1 (Histamine H1 receptor): listed by NicheNet v1; predicted
44. HTR2A (5-hydroxytryptamine receptor 2A): listed by NicheNet v1; predicted
45. HTR2B (5-hydroxytryptamine receptor 2B): listed by NicheNet v1; predicted
46. HTR2C (5-hydroxytryptamine receptor 2C): listed by NicheNet v1; predicted
47. KISS1R (KiSS-1 receptor): listed by NicheNet v1; predicted
48. LPAR1 (Lysophosphatidic acid receptor 1): listed by NicheNet v1; predicted
49. LPAR2 (Lysophosphatidic acid receptor 2): listed by NicheNet v1; predicted
50. LPAR3 (Lysophosphatidic acid receptor 3): listed by NicheNet v1; predicted
51. LPAR4 (Lysophosphatidic acid receptor 4): listed by NicheNet v1; predicted
52. LPAR5 (Lysophosphatidic acid receptor 5): listed by NicheNet v1; predicted
53. LPAR6 (Lysophosphatidic acid receptor 6): listed by NicheNet v1; predicted
54. LTB4R (Leukotriene B4 receptor 1): listed by NicheNet v1; predicted
55. LTB4R2 (Leukotriene B4 receptor 2): listed by NicheNet v1; predicted
56. MCHR1 (Melanin-concentrating hormone receptor 1): listed by NicheNet v1; predicted
57. NMBR (Neuromedin-B receptor): listed by NicheNet v1; predicted
58. NMUR1 (Neuromedin-U receptor 1): listed by NicheNet v1; predicted
59. NMUR2 (Neuromedin-U receptor 2): listed by NicheNet v1; predicted
60. NPFFR1 (Neuropeptide FF receptor 1): listed by NicheNet v1; predicted
61. NPFFR2 (Neuropeptide FF receptor 2): listed by NicheNet v1; predicted
62. NPSR1 (Neuropeptide S receptor): listed by NicheNet v1; predicted
63. NTSR1 (Neurotensin receptor type 1): listed by NicheNet v1; predicted
64. NTSR2 (Neurotensin receptor type 2): listed by NicheNet v1; predicted
65. OPN4 (Melanopsin): listed by NicheNet v1; predicted
66. OXTR (Oxytocin receptor): listed by NicheNet v1; predicted
67. P2RY1 (P2Y purinoceptor 1): listed by NicheNet v1; predicted
68. P2RY10 (Putative P2Y purinoceptor 10): listed by NicheNet v1; predicted
69. P2RY2 (P2Y purinoceptor 2): listed by NicheNet v1; predicted
70. P2RY6 (P2Y purinoceptor 6): listed by NicheNet v1; predicted
71. PROKR1 (Prokineticin receptor 1): listed by NicheNet v1; predicted
72. PROKR2 (Prokineticin receptor 2): listed by NicheNet v1; predicted
73. PTAFR (Platelet-activating factor receptor): listed by NicheNet v1; predicted
74. PTGER1 (Prostaglandin E2 receptor EP1 subtype): listed by NicheNet v1; predicted
75. PTGFR (Prostaglandin F2-alpha receptor): listed by NicheNet v1; predicted
76. QRFPR (Pyroglutamylated RF-amide peptide receptor): listed by NicheNet v1; predicted
77. TACR1 (Substance-P receptor): listed by NicheNet v1; predicted
78. TACR2 (Substance-K receptor): listed by NicheNet v1; predicted
79. TACR3 (Neuromedin-K receptor): listed by NicheNet v1; predicted
80. TBXA2R (Thromboxane A2 receptor): listed by NicheNet v1; predicted
81. TRHR (Thyrotropin-releasing hormone receptor): listed by NicheNet v1; predicted
82. XCR1 (Chemokine XC receptor 1): listed by NicheNet v1; predicted